Organism: Caenorhabditis elegans
Source: Armingol 2022

Ligand -> receptor pairs (+ joins subunits):
1. efn-2 -> vab-1 (membrane-bound; Ephrin to EphR; literature supported)
2. efn-3 -> vab-1 (membrane-bound; Ephrin to EphR; literature supported)
3. efn-4 -> vab-1 (membrane-bound; Ephrin to EphR; literature supported)
4. vpr-1 -> vab-1 (membrane-bound; MSP/VAP class to EphR; literature supported)
5. vab-2 -> vab-1 (membrane-bound; Ephrin to EphR; literature supported)
6. vab-2 -> wrk-1 (membrane-bound; Ephrin to Ephrin co-receptor; literature supported)

Ligand-side genes: efn-2; efn-3; efn-4 (Ephrin-4); vab-2; vpr-1
Receptor genes: vab-1 (Ephrin receptor 1); wrk-1

Signalling family: Eph receptor signaling